Medium-chain-fatty-acids (cpd37222) in ModelSEED biochemistry

formula C6H10O2R, charge -1; SMILES *CCCCCC(=O)[O-]

Synonyms: MCFA; a medium-chain 2,3,4-saturated fatty acid

MetaCyc Medium-Chain-234-Saturated-Fatty-Acids, Medium-chain-fatty-acids

Formed in:
- H2O + O-Medium-Chain-Acyl-L-Carnitines <=> H+ + Carnitine + Medium-chain-fatty-acids (rxn44040)
- H2O + Medium-Chain-Acyl-ACPs <=> H+ + ACP + Medium-chain-fatty-acids (rxn58170)
- Medium-chain-fatty-acids [inside] <=> Medium-chain-fatty-acids [outside] (rxn58510)
- H2O + Acyl-CoA <=> CoA + H+ + Medium-chain-fatty-acids (rxn59832)
Consumed in:
- ATP + ACP + Medium-chain-fatty-acids <=> PPi + AMP + Medium-Chain-Acyl-ACPs (rxn47901)
- ATP + CoA + Medium-chain-fatty-acids <=> PPi + AMP + Saturated-Fatty-Acyl-CoA (rxn57066)
- ATP + CoA + Medium-chain-fatty-acids <=> PPi + AMP + Acyl-CoA (rxn58834)